Organism: Homo sapiens
Location: Cytoplasm; Endomembrane system; Peripheral membrane protein; cytoskeleton
General function: Transcription
Specific function: Probably involved in the organization of the actin cytoskeleton. Induced membrane extensions in fibroblasts
Domains: PBD (PF00786)

Associated metabolites:
Guanosine triphosphate

References:
PMID 14702039, PMID 15489334, PMID 18669648, PMID 18691976, PMID 19369195, PMID 17081983, PMID 17924679, PMID 10591208, PMID 19413330, PMID 18220336, PMID 12665801, PMID 15461802, PMID 10490598, PMID 1629197, PMID 10430899

Protein: Cdc42 effector protein 1 (gene CDC42EP1, UniProt Q00587, HMDBP08323, locus 22q13.1); also called Binder of Rho GTPases 5, Serum protein MSE55